RERG (RAS like estrogen regulated growth inhibitor)
Homo sapiens, CollecTRI2

Regulator class: candidate transcription cofactor
Content: signed links from curated resources and from text mining of abstracts (ExTRI2); counts in brackets are statements of an increase or a decrease

Repressed targets (1):
- CXCL8 (C-X-C motif chemokine ligand 8): ExTRI2; PMID 28659184

Targets with no sign in the literature, given a positive sign by the database's default rules (1):
- MYC (MYC proto-oncogene, bHLH transcription factor): ExTRI2; PMID 30431143
